Pathway figure: Diagrammatic illustration of the mechanism by H2S donors in regulating autophagy and cell migration
Paper: Role of hydrogen sulfide donors in cancer development and progression. Ebenezeri Erasto Ngowi, et al. Int J Biol Sci. 2021;17(1):73-88. PMC7757040, F2
Text mining of the figure suggests these Homo sapiens genes: ATG5, SP1, MTOR, CTNNB1, LIMK1, TIMP3, CDH1, CDH2
Text mining of the figure suggests these Mus musculus genes: hs, Atg5, Rac1, Sp1, Mtor, Pak1, Ctnnb1, Limk1, Timp3, Cdh1, Mmp9, Mmp2, Mmp7, Cdh2

Caption: The diagrammatic illustration of the mechanism by H2S donors in regulating autophagy and cell migration. H2S reduces the levels of p62 and elevates those of Atg5 and LC3-II to facilitate the formation of autophagosomes resulting in autophagy. Also, H2S suppresses the protein levels of p-PI3K, p-AKT and mTOR resulting in the downstream regulation of p-70S6K expressions and subsequently autophagy. By regulating PI3K, H2S also downregulates the expressions of Rac-1, PAK-1, and cofilin thereby reducing MMP-2, -7, -9, N-cadherin and vimentin levels, and increases TIMP 3 and E-cadherin levels resulting in the inhibition of cell migration. H2S further activates Wnt/β-catenin pathway to suppress migration activities, and inhibits NF-қB and MAPK pathways to reduce migration and invasion activities. (p62: nucleoporin 62; Atg5: autophagy-related protein 5; LC3 II: LC3-phosphatidylethanolamine conjugate; PI3K: phosphoinositide 3-kinase; AKT: protein Kinase B; mTOR: mammalian target of rapamycin; p-70S6K: ribosomal protein S6 kinase beta-1; Rac-1: Ras-related C3 botulinum toxin substrate 1; PAK-1: p21-activated kinase 1; MMPs: matrix metalloproteinases; TIMP 3: tissue inhibitor of metalloproteinase-3; MAPK: mitogen-activated protein kinase; NF-кB: nuclear factor-kappa B).
